Organism: Homo sapiens
Source: PhosphoSitePlus regulatory sites

Modified sites with a known effect (1):
- S967 phosphorylation: APPADFPsPRKSSGD | function: intracellular localization | PMID 15146062

Protein: HELB (DNA helicase B)
Protein type: DNA replication; EC 3.6.4.12; Helicase
UniProt: Q8NG08
